BPI (bactericidal/permeability-increasing protein)
Signalling relations curated in SPIKE. Organism: Homo sapiens.

Upstream: SPI1 regulates (effect not stated) BPI by transcription regulation [Lennartsson 2003, PMID 14623259]